MNXR194152: reaction in the MetaNetX namespace

Reaction: 2 H(+) (MNXM1) + 2 2',3,4-trihydroxy-trans-chalcone (MNXM23509) + O2 (MNXM735438) = 2 3',4'-dihydroxyaurone (MNXM747776) + 2 H2O (WATER)
Mass and charge balanced.
Compounds:
- H(+) (MNXM1; mnx:PROTON), H, charge 1, SMILES [H+]
- 2',3,4-trihydroxy-trans-chalcone (MNXM23509; chebi:144744), C15H11O4, charge -1, SMILES O=C(/C=C/C1=CC=C(O)C(O)=C1)C1=CC=CC=C1[O-]
- O2 (MNXM735438; chebi:15379), O2, charge 0, SMILES O=O
- 3',4'-dihydroxyaurone (MNXM747776; chebi:144745), C15H10O4, charge 0, SMILES O=C1C2=C(C=CC=C2)O/C1=C\C1=CC(O)=C(O)C=C1
- H2O (WATER; mnx:WATER), H2O, charge 0, SMILES [H]O[H]

The same reaction in each source database:
- Rhea 63848: 2 2',3,4-trihydroxy-trans-chalcone + O2 + 2 H(+) = 2 3',4'-dihydroxyaurone + 2 H2O
